Pathway: adenosylcobalamin biosynthesis
Organism: Brucella abortus (strain 2308)

Class: Cofactor biosynthesis

Member: Cobyric acid synthase, gene cobQ (BAB1_1331), UniProt Q2YQK2
  Function: Catalyzes amidations at positions B, D, E, and G on adenosylcobyrinic A,C-diamide. NH(2) groups are provided by glutamine, and one molecule of ATP is hydrogenolyzed for each amidation.
  Evidence for the pathway: by sequence model

Sub-pathway: cob(II)yrinate a,c-diamide from sirohydrochlorin (anaerobic route)
Step 6 of 10: Cobalt-precorrin-5B C(1)-methyltransferase, gene cbiD (BAB1_1318), UniProt Q2YQL5, EC 2.1.1.195
  Co-precorrin-5B + S-adenosyl-L-methionine = Co-precorrin-6A + S-adenosyl-L-homocysteine [RHEA:26285]
  Function: Catalyzes the methylation of C-1 in cobalt-precorrin-5B to form cobalt-precorrin-6A.
  Evidence for the pathway: by sequence model

Sub-pathway: adenosylcobalamin from cob(II)yrinate a,c-diamide
Step 7 of 7: Adenosylcobinamide-GDP ribazoletransferase, gene cobS (BAB1_0885), UniProt Q2YNK8, EC 2.7.8.26
  alpha-ribazole + adenosylcob(III)inamide-GDP = adenosylcob(III)alamin + GMP + H(+) [RHEA:16049]
  alpha-ribazole 5'-phosphate + adenosylcob(III)inamide-GDP = adenosylcob(III)alamin 5'-phosphate + GMP + H(+) [RHEA:23560]
  Cofactors: Mg(2+)
  Location: Cell inner membrane; Multi-pass membrane protein
  Evidence for the pathway: by sequence model
